Model for the control of PHP and PHD from an endosomal ‘controller’
A postsynaptic PI3K-cII dependent signaling controller for presynaptic homeostatic plasticity. Anna G Hauswirth, et al. eLife. 2018;7:e31535. PMC5773188, Figure 9

(A) A model of homeostatic feedback control inclusive of feedback for both PHP and PHD. The sign for modulation of presynaptic release is indicated. We speculate that signaling pathway cross-inhibition allows for either PHP (red) or PHD (blue) to be selectively induced. When mEPSP amplitudes are decreased (PhTX), this is detected by the sensor and differs from the synaptic set point, causing an error signal to be generated. The error is then relayed to a homeostatic ‘controller’ where the error is integrated and signaling is induced corresponding to the specific induction of either PHP (red) or PHD (blue). We propose that cross pathway inhibition at the level of the controller allows for the specific induction of either PHP or PHD. We propose that the ‘controller’ is organized within the PI3K and Rab11-depedent recycling endosomal signaling platform and that loss of this signaling platform leads to inappropriate induction of PHD in the presence of PhTX, causing a mechanistic clash at the level of the presynaptic terminal. (B) A model of the neuromuscular junction, highlighting mechanisms of PHP in red (increased calcium influx, increased RRP, and increased vesicle coupling) and PHD in blue, for which very little is understood mechanistically.
